SCNN1A (sodium channel, nonvoltage-gated 1 alpha)
Signalling relations curated in SPIKE. Organism: Homo sapiens.

- Upstream: AR activates (+) SCNN1A by transcription regulation [Massie 2007, PMID 17721441]
- Interacts with: WWP2 (IP) [PMID 16713569]; NEDD4 [PMID 11359767]; UBE2I (IP) [PMID 16713569]